Organism: Solanum lycopersicum
Source: GreenCells
Tissue: shoot apex

Published markers (20):
- CycA1 (cyclin A1):  -
- LOC101267520 (putative cyclin-A3-1):  -
- LOC101268630 (ribonucleoside-diphosphate reductase small chain):  -
- LOC101248452 (cell division control protein 2 homolog):  -
- LOC101264401 (histone H4):  -
- LOC101248333 (DNA polymerase zeta processivity subunit):  -
- LOC101257469 (mitotic spindle checkpoint protein MAD2):  -
- LOC101258635 (putative cyclin-A3-1):  -
- cdkB1 (B1-type cyclin dependent kinase):  -
- Solyc05g012840.1:  -
- Solyc05g054610.1:  -
- Solyc04g011390.1:  -
- cdkB2 (B2-type cyclin dependent kinase):  -
- cdc2A-2 (cyclin-dependent protein kinase p34cdc2):  -
- LOC101248732 (uncharacterized LOC101248732):  -
- CycA2 (cyclin A2):  -
- LOC101261156 (ribonucleoside-diphosphate reductase small chain A-like):  -
- CNX61.0 (calnexin-like protein):  -
- Solyc06g005420.1:  -
- LOC101258699 (uncharacterized LOC101258699):  -

Cell type: Proliferating cells, shoot apex
